Flavonoid biosynthesis in Dictyostelium discoideum (Social amoeba)

Class: Secondary metabolite biosynthesis

Member: Polyketide synthase 37, gene StlB, UniProt Q54FI3, EC 2.3.1.-, 2.3.1.74
  (E)-4-coumaroyl-CoA + 3 malonyl-CoA + 3 H(+) => 2',4,4',6'-tetrahydroxychalcone + 3 CO2 + 4 CoA [RHEA:11128] PMID:16906151
  hexanoyl-CoA + 3 malonyl-CoA + 3 H(+) => 2,4,6-trihydroxyphenylhexan-1-one + 3 CO2 + 4 CoA [RHEA:64352] PMID:16906151
  Cofactors: pantetheine 4'-phosphate
Member: Probable polyketide synthase 1, gene stlA, UniProt Q55E72, EC 2.3.1.-, 2.3.1.74
  (E)-4-coumaroyl-CoA + 3 malonyl-CoA + 3 H(+) = 2',4,4',6'-tetrahydroxychalcone + 3 CO2 + 4 CoA [RHEA:11128]
  Cofactors: pantetheine 4'-phosphate
